Organism: Helicobacter pylori (strain J99 / ATCC 700824) (Campylobacter pylori J99)

Sub-pathway: D-glyceraldehyde 3-phosphate and beta-D-fructose 6-phosphate from D-ribose 5-phosphate and D-xylulose 5-phosphate (non-oxidative stage)
Step 2 of 3: Transaldolase, gene tal (jhp_1388), UniProt Q9ZJC5, EC 2.2.1.2
  D-sedoheptulose 7-phosphate + D-glyceraldehyde 3-phosphate = D-erythrose 4-phosphate + beta-D-fructose 6-phosphate [RHEA:17053]
  Location: Cytoplasm
  Evidence for the pathway: by sequence model

Sub-pathway: D-ribulose 5-phosphate from D-glucose 6-phosphate (oxidative stage)
Step 1 of 3: Glucose-6-phosphate 1-dehydrogenase, gene zwf (jhp_1027), UniProt Q9ZKB2, EC 1.1.1.49
  D-glucose 6-phosphate + NADP(+) = 6-phospho-D-glucono-1,5-lactone + NADPH + H(+) [RHEA:15841]
  Evidence for the pathway: by sequence model
Step 2 of 3: 6-phosphogluconolactonase, gene pgl (jhp_1028), UniProt Q9ZKB1, EC 3.1.1.31
  6-phospho-D-glucono-1,5-lactone + H2O = 6-phospho-D-gluconate + H(+) [RHEA:12556]

Pathway: pentose phosphate pathway (carbohydrate degradation) in Helicobacter pylori (strain J99 / ATCC 700824) (Campylobacter pylori J99).
